Bilateral sudden sensorineural hearing loss
KEGG disease H01705
Category: Nervous system disease

Bilateral sudden sensorineural hearing loss (SNHL) represents a rare disease entity, constituting less than 5 % of all sudden SNHL cases. Unlike unilateral disease, bilateral sudden SNHL appears to be mostly related to serious systemic pathology, and is associated with a more severe degree of hearing loss, poorer prognosis following treatment, and more significant impairment in morbidity and overall quality of life.

Genes
* ACTG1 (actin gamma 1)
* CDH23 (cadherin related 23)
* COCH (cochlin)
* KCNQ4 (potassium voltage-gated channel subfamily Q member 4)
* TECTA (tectorin alpha)
* TMPRSS3 (transmembrane serine protease 3)
* WFS1 (wolframin ER transmembrane glycoprotein)
* EYA4 (EYA transcriptional coactivator and phosphatase 4)
* MYO6 (myosin VI)
* MYO15A (myosin XVA)
* POU4F3 (POU class 4 homeobox 3)

Pathways
* Rap1 signaling pathway (hsa04015)
* Regulation of actin cytoskeleton (hsa04810)
* Apoptosis (hsa04210)
* Tight junction (hsa04530)

Parent group
* Deafness, autosomal dominant

Classification
* Human diseases in ICD-11 classification > 10 Diseases of the ear or mastoid process > Disorders with hearing impairment > AB51  Acquired hearing impairment

Comment
* See also H01704 Sudden sensorineural hearing loss, H00604 Deafness, autosomal dominant, and H00605 Deafness, autosomal recessive.

Cross-references
* ICD-11: AB51.1
* MeSH: D006312

References
* Sara SA et al. Bilateral sudden sensorineural hearing loss: review. J Laryngol Otol 128 Suppl 1:S8-15 (2014) doi:10.1017/S002221511300306X
* Chen YH and Young YH. Bilateral simultaneous sudden sensorineural hearing loss. J Neurol Sci 362:139-43 (2016) doi:10.1016/j.jns.2016.01.029
* Smith RJH et al. Deafness and Hereditary Hearing Loss Overview GeneReviews (1993)
* Eshraghi AA et al. Genotype-Phenotype Correlation for Predicting Cochlear Implant Outcome: Current Challenges and Opportunities. Front Genet 11:678 (2020) doi:10.3389/fgene.2020.00678
